A KEGG ortholog group

Functional classification:
* KEGG Orthology (KO) > Not Included in Pathway or Brite > Unclassified: signaling and cellular processes > Signaling proteins

Name of this ortholog: serine protein kinase
KEGG ortholog K07180
Symbol: prkA

Genes in model organisms:
* Escherichia coli K-12 MG1655: yeaG
* Bacillus subtilis subsp. subtilis 168: prkA
* Pseudomonas aeruginosa PAO1: PA0588

Cross-references:
* COG: COG2766

References:
* Lima A et al. Serine/threonine protein kinase PrkA of the human pathogen Listeria monocytogenes: biochemical characterization and identification of interacting partners through proteomic approaches. J Proteomics 74:1720-34 (2011) doi:10.1016/j.jprot.2011.03.005
* Fischer C et al. Cloning and characterization of the Bacillus subtilis prkA gene encoding a novel serine protein kinase. Gene 168:55-60 (1996) PMID:8626065
